RHEA:88467: N-(undecanoyl)-L-tyrosine + O2 = (2E)-N-(undecanoyl)-2-dehydrotyrosine + H2O2

Participants:
- N-(undecanoyl)-L-tyrosine [N-(undecanoyl)-L-tyrosine(1-)]: CHEBI:747639; formula C20H30NO4, charge -1
- O2 [dioxygen]: CHEBI:15379; formula O2, charge 0; SMILES O=O
- (2E)-N-(undecanoyl)-2-dehydrotyrosine [(2E)-N-(undecanoyl)-2-dehydrotyrosine(1-)]: CHEBI:747710; formula C20H28NO4, charge -1
- H2O2 [hydrogen peroxide]: CHEBI:16240; formula H2O2, charge 0; SMILES OO
Status: approved, chemically balanced.
Specific form of: an N-(fatty acyl)-L-tyrosine + O2 = a (2E)-N-acyl-2-dehydrotyrosine + H2O2 (RHEA:88247)

Literature: PMID:37328106, PMID:34099916
